Caption: Mechanisms linking aldosterone and MR activation to MASLD: This schematic illustrates the cascade by which aldosterone, through MR binding, activates SGK1 and TGFβ signaling pathways. This leads to downstream activation of NFκB and NLRP3 inflammasome, promoting inflammation and fibrosis. The pathway also includes Th17 differentiation and IL1-β production, both contributing to hepatic fibrogenesis. Abbreviations: Aldo: aldosterone, IL1-β: interleukin 1 β, HSC: hepatic stellate cell, MR: mineralocorticoid receptor, NFκB: nuclear factor kappa B, NLRP: NOD-like receptor family pyrin domain containing 3, Sgk1: serum- and glucocorticoid-inducible kinase 1, Tgfβ: transforming growth factor β, Th17: lymphocyte Th 17
Paper: The Role of Aldosterone and the Mineralocorticoid Receptor in Metabolic Dysfunction-Associated Steatotic Liver Disease. Mohammed Barigou, et al. Biomedicines. 2025 Aug;13(8). PMC12383379, F2
Pathway figure: Mechanisms linking aldosterone and MR activation to MASLD: This schematic illustrates the cascade by which aldosterone, through MR binding, activates SGK1 and TGFB signaling pathways
